Automatic matches of the figure's words to Mus musculus gene names (unchecked): Sh3, Sh2, Cyp2e1, Src

Caption: Alcohol-induced TLR4 protein recruitment mediates the activation of Src kinase signaling pathway
Paper: Alcohol-Induced Interactive Phosphorylation of Src and Toll-like Receptor Regulates the Secretion of Inflammatory Mediators by Human Astrocytes. Nicholas A. Floreani, et al. J Neuroimmune Pharmacol. ;5(4):533-545. PMC3022486, Fig. 9
Pathway figure: Alcohol-induced TLR4 protein recruitment mediates the activation of Src kinase signaling pathway
